TRNA-queuosine biosynthesis in Actinobacillus pleuropneumoniae serotype 7 (strain AP76)

Class: tRNA modification

Member: S-adenosylmethionine:tRNA ribosyltransferase-isomerase, gene queA (APP7_0826), UniProt B3GXL9, EC 2.4.99.17
  7-aminomethyl-7-carbaguanosine(34) in tRNA + S-adenosyl-L-methionine = epoxyqueuosine(34) in tRNA + adenine + L-methionine + 2 H(+) [RHEA:32155]
  Location: Cytoplasm
  Function: Transfers and isomerizes the ribose moiety from AdoMet to the 7-aminomethyl group of 7-deazaguanine (preQ1-tRNA) to give epoxyqueuosine (oQ-tRNA).
  Evidence for the pathway: by sequence model
Member: NADPH-dependent 7-cyano-7-deazaguanine reductase, gene queF (APP7_0901), UniProt B3H1I1, EC 1.7.1.13
  7-aminomethyl-7-carbaguanine + 2 NADP(+) = 7-cyano-7-carbaguanine + 2 NADPH + 3 H(+) [RHEA:13409]
  Location: Cytoplasm
  Function: Catalyzes the NADPH-dependent reduction of 7-cyano-7-deazaguanine (preQ0) to 7-aminomethyl-7-deazaguanine (preQ1).
  Evidence for the pathway: by sequence model
Member: Queuine tRNA-ribosyltransferase, gene tgt (APP7_0765), UniProt B3GXF8, EC 2.4.2.29
  7-aminomethyl-7-carbaguanine + guanosine(34) in tRNA = 7-aminomethyl-7-carbaguanosine(34) in tRNA + guanine [RHEA:24104]
  Cofactors: Zn(2+)
  Evidence for the pathway: by sequence model
